Curated chemical-gene interactions, Comparative Toxicogenomics Database
Organism: Eisenia fetida

The compound results in increased activity of protein:
- CAT (PMID 25016100)

Effects on cell and tissue processes:
- the compound results in decreased glutathione transferase activity (PMID 25016100)
- the compound results in increased lipid catabolic process (PMID 25016100)
- the compound affects peroxidase activity (PMID 25016100)
- the compound results in increased reactive oxygen species biosynthetic process (PMID 25016100)
- the compound results in increased superoxide dismutase activity (PMID 25016100)

Compound: decabromobiphenyl ether (MeSH C010902)
